MNXR161693: Phospholipid: diacylglycerol acyltransferase (14:0/20:5(5Z,8Z,11Z,14Z,17Z)/14:0)

Reaction: 1,2-Diacyl-sn-glycerol(14:0/20:5(5Z,8Z,11Z,14Z,17Z)) (MNXM1091508) + Phosphatidylcholine(16:0/14:0) (MNXM1093718) = 1-16:0-2-lysophosphatidylcholine (MNXM1091649) + Triacylglycerol (14:0/20:5(5Z,8Z,11Z,14Z,17Z)/14:0) (MNXM1094162)
Not balanced or not checked.
Compounds:
- 1,2-Diacyl-sn-glycerol(14:0/20:5(5Z,8Z,11Z,14Z,17Z)) (MNXM1091508; biggM:12dgr140205n3)
- Phosphatidylcholine(16:0/14:0) (MNXM1093718; biggM:pc160140)
- 1-16:0-2-lysophosphatidylcholine (MNXM1091649; biggM:1agpc160)
- Triacylglycerol (14:0/20:5(5Z,8Z,11Z,14Z,17Z)/14:0) (MNXM1094162; biggM:tag140205n3140)

The same reaction in each source database:
- BiGG PLDAGAT_MYRS_EPA_MYRS_PC_2_c (Phospholipid: diacylglycerol acyltransferase (14:0/20:5(5Z,8Z,11Z,14Z,17Z)/14:0)): 1-16:0-2-lysophosphatidylcholine + Triacylglycerol (14:0/20:5(5Z,8Z,11Z,14Z,17Z)/14:0) = 1,2-Diacyl-sn-glycerol(14:0/20:5(5Z,8Z,11Z,14Z,17Z)) + Phosphatidylcholine(16:0/14:0)
